Methyltransferases linked to regulation of autophagy
Histone methyl-transferases and demethylases in the autophagy regulatory network: the emerging role of KDM1A/LSD1 demethylase. Susanna Ambrosio, et al. Autophagy. 2019;15(2):187-196. PMC6333462, F1

Methyltransferases linked to regulation of autophagy. (a) Starvation results in AMPK-dependent CARM1 protein stabilization and subsequent increases in histone H3R17 dimethylation and autophagy induction. (b) H3K27 trimethylation by EZH2 represses the expression of several MTOR pathway negative regulators, resulting in MTOR activation and the consequent inhibition of autophagy. (c) Under nutrient-rich conditions H3K9 dimethylation by EHMT2 suppress expression of genes essential for the autophagic process, maintaining autophagy at a low basal level. Induction of autophagy by starvation results in EHMT2 displacement, decreasing the H3K9me2 repressive mark and enhancing ATG gene expression. Dashed arrows indicate repression of gene expression.

Text mining of the figure suggests these Homo sapiens genes: SKP2, CARM1, ME2, EHMT2, MTOR, BRD4, KAT8, SIRT1
